Mitochondrial sorting and assembly machinery complex
Organism: Saccharomyces cerevisiae S288C
Complex Portal accession: CPX-1744
Also called: TOB complex; Topogenesis of Outer-membrane beta-barrel proteins; Sorting and Assembly Machinery complex; SAM complex

Involved in the membrane assembly of mitochondrial beta-barrel proteins, which are synthesized on cytosolic ribosomes and recognized initially by the import receptors of the translocase of the mitochondrial outer membrane (TOM complex CPX-474). They are then translocated across the outer membrane via the general-import pore of the TOM complex and relayed to the SAM complex.

Gene Ontology: protein import into mitochondrial matrix (GO:0030150); mitochondrial sorting and assembly machinery complex (GO:0001401); mitochondrion (GO:0005739)

Components:
1. SAM35 (Sorting assembly machinery 35 kDa subunit, UniProt P14693)
2. SAM37 (Sorting assembly machinery 37 kDa subunit, UniProt P50110)
3. SAM50 (Sorting assembly machinery 50 kDa subunit, UniProt P53969)

Evidence: physical interaction evidence used in manual assertion (ECO:0000353); intact:EBI-2491910